4-Aminopyridine
Mus musculus, Comparative Toxicogenomics Database, MeSH D015761

Interactions in context:
- [Bicuculline co-treated with 4-Aminopyridine] results in decreased expression of GRIN2D protein (PMID 19911010)
- [Bicuculline co-treated with 4-Aminopyridine] results in increased activity of and results in increased phosphorylation of MAPK1 protein (PMID 19911010)
- Dizocilpine Maleate inhibits the reaction [[Bicuculline co-treated with 4-Aminopyridine] results in increased activity of and results in increased phosphorylation of MAPK1 protein] (PMID 19911010)
- [Bicuculline co-treated with 4-Aminopyridine] results in increased activity of and results in increased phosphorylation of MAPK3 protein (PMID 19911010)
- Dizocilpine Maleate inhibits the reaction [[Bicuculline co-treated with 4-Aminopyridine] results in increased activity of and results in increased phosphorylation of MAPK3 protein] (PMID 19911010)
- SYN1 protein affects the susceptibility to 4-Aminopyridine (PMID 22759588)
- SYN1 results in increased susceptibility to 4-Aminopyridine (PMID 28132918)

Effects on cell and tissue processes:
- SYN1 promotes the reaction [4-Aminopyridine results in increased positive regulation of glutamate secretion, neurotransmission], in Hippocampus, Synaptosomes (PMID 28132918)
- 4-Aminopyridine inhibits the reaction [1-nitrosocyclohexyl acetate results in increased vasodilation], in Aorta (PMID 23211362)
- 4-Aminopyridine inhibits the reaction [Diazoxide results in increased vasodilation], in Muscles, Mesenteric Arteries (PMID 18511652)
- [Ryanodine co-treated with 4-Aminopyridine] inhibits the reaction [atpenin A5 results in increased vasodilation], in Muscles, Mesenteric Arteries (PMID 18511652)
